MNXR199816: archaetidylserine synthase

Reaction: CMP + 2,3-bis-O-sesterterpanyl-sn-glycero-1-phosphoserine + H(+) = CDP-2,3-bis-O-sesterterpanyl-sn-glycerol + L-serine
Mass and charge balanced.
EC numbers: 2.7.8.38 (archaetidylserine synthase)

The same reaction in each source database:
- MetaCyc RXN-23128: CDP-2,3-bis-O-sesterterpanyl-sn-glycerol + L-serine => 2,3-bis-O-sesterterpanyl-sn-glycero-1-phosphoserine + CMP + H+
